IL1F10
Organism: Homo sapiens
Protein name: Interleukin-1 family member 10

Receptors in cell-cell communication lists:
- IL1R1 (Interleukin-1 receptor type 1): listed by Baccin 2019 (via LIANA), CellTalkDB, Cellinker (via LIANA), ConnectomeDB2025, LIANA consensus, LRdb, NicheNet v1, NicheNet v2, OmniPath ligrecextra, Ramilowski 2015, connectomeDB2020, iTALK; secreted ligand; literature supported; predicted; cytokine; PMID 11278614, 26892022
- IL1RL2 (Interleukin-1 receptor-like 2): listed by CellTalkDB, ConnectomeDB2025, ICELLNET (via LIANA), ICELLNET v2, LRdb, NicheNet v2, OmniPath ligrecextra; Cytokine: IL1 family; PMID 22315422, 31387327, 26892022
- IL1RAPL1 (Interleukin-1 receptor accessory protein-like 1): listed by ConnectomeDB2025, ICELLNET (via LIANA), ICELLNET v2, LIANA consensus, NicheNet v2; Cytokine: IL1 family; PMID 22315422, 31387327, 26892022
- IL1RAP+IL1RL2: listed by CellChatDB (via LIANA), CellPhoneDB (via LIANA), LIANA consensus, OmniPath ligrecextra
- IL1RAPL2 (X-linked interleukin-1 receptor accessory protein-like 2): listed by ICELLNET (via LIANA), ICELLNET v2, LIANA consensus, NicheNet v2; Cytokine: IL1 family; PMID 22315422, 31387327
- SIGIRR (Single Ig IL-1-related receptor): listed by ICELLNET (via LIANA), ICELLNET v2, LIANA consensus, NicheNet v2; Cytokine: IL1 family; PMID 22315422, 31387327
- IL1RL2+IL1RAP: listed by CellChatDB v2, CellPhoneDB v5; IL1 signalling; secreted signaling; KEGG: hsa04060; Signaling by Interleukin; ligand-receptor